Downregulation of miR-142a Contributes to the Enhanced Anti-Apoptotic Ability of Murine Chronic Myelogenous Leukemia Cells
Downregulation of miR-142a Contributes to the Enhanced Anti-Apoptotic Ability of Murine Chronic Myelogenous Leukemia Cells. Zhiwei Chen, et al. Front Oncol. 2021;11:718731. PMC8354203, F3

Integrated analysis of miRNA-mRNA regulatory networks in murine CML LSKs. (A) Integrated analysis flowchart of the screened miRNAs and predicted target genes. (B, C) The correlation networks showing 431 interactions built between 14 downregulated miRNAs and 299 possible target genes (B), and 318 interactions between 8 upregulated miRNAs and 271 possible target genes (C). (D–G) Visualization of the regulatory networks enriched for four pathways including myeloid differentiation (D), cell cycle (E), anti-apoptotic pathway (F), and DNA damage (G).

Automatic matches of the figure's words to Homo sapiens gene names (unchecked): MICE, CER1, CEBPA, E2F2, BIRC2, XIAP, MYB, PIR, IRF8, TIGAR, CDK6, TIRAP, CDC7, CIAPIN1, RAD17, PMAIP1
